Azinphosmethyl
Chrysemys picta, Comparative Toxicogenomics Database, MeSH D001387

Interactions in context:
- Azinphosmethyl inhibits the reaction [[6-fluorotestosterone co-treated with Norgestrel] binds to and results in increased activity of AR protein] (PMID 33049310)
- Azinphosmethyl binds to and results in increased activity of ESR1 protein (PMID 33049310)
